(GlcNAc)2(Man)1(PP-Dol)1 (cpd21500) in ModelSEED biochemistry

KEGG G00003

Formed in:
- GDP-mannose + Glycan <=> GDP + (GlcNAc)2(Man)1(PP-Dol)1 (rxn31487)
- GDP-mannose + G00002 <=> GDP + (GlcNAc)2(Man)1(PP-Dol)1 (rxn31712, EC 2.4.1.142)
- GDP-mannose + N,N'-Chitobiosyldiphosphodolichol <=> GDP + (GlcNAc)2(Man)1(PP-Dol)1 (rxn39567)
Consumed in:
- GDP-mannose + (GlcNAc)2(Man)1(PP-Dol)1 <=> GDP + (GlcNAc)2(Man)2(PP-Dol)1 (rxn31488)